Reaction: ATP + 1D-myo-Inositol 1,3,4-trisphosphate <-> ADP + 1D-myo-Inositol 1,3,4,5-tetrakisphosphate (SABIO-RK)

Bos taurus: inositol-1,3,4-trisphosphate 5/6-kinase (EC 2.7.1.159), ITPK1 (P0C0T1). Source: Isolation of inositol 1,3,4-trisphosphate 5/6-kinase, cDNA cloning and expression of the recombinant enzyme (PMID 8662638).
  1D-myo-Inositol 1,3,4-trisphosphate + ATP => ADP + 1D-myo-Inositol 1,3,4,5-tetrakisphosphate; tissue brain; pH 7.2, 37 °C; Km(1D-myo-Inositol 1,3,4-trisphosphate) 8e-08 M, Vmax 1e-06 mol s^-1 g^-1, concentration(1D-myo-Inositol 1,3,4-trisphosphate) 2e-12 M, concentration(ATP) 0.005 M